VSL#3 on intestinal barrier function
Probiotic mixture VSL#3: An overview of basic and clinical studies in chronic diseases. Fang-Shu Cheng, et al. World J Clin Cases. 2020 Apr 26;8(8):1361-1384. PMC7190945, F2

Effects of VSL#3 on intestinal barrier function. VSL#3 acts on the four components of the intestinal barrier: The mechanical barrier, biological barrier, chemical barrier, and immune barrier. In terms of the mechanical barrier, VSL#3 can increase occludin and zonula occludens-1 and decrease claudin-2 in order to improve tight junction protein function, and the effect is achieved by increasing the activity of T-cell protein tyrosine phosphatase, which is able to decrease T-cell protein tyrosine phosphatase-dependent interferon-γ signaling and increase transepithelial electrical resistance[-]. VSL#3 can increase transepithelial electrical resistance by activating the mitogen-activated protein kinase p42/44 and p38 pathway[]. In terms of the biological barrier, VSL#3 can increase the amount of intestinal commensal bacteria and decrease the amount of fungi[]. In terms of the chemical barrier, VSL#3 can increase MUC2, MUC3 and MUC5AC gene expression to regulate mucus secretion[]. In terms of the immune barrier, VSL#3 can inhibit the proinflammatory nuclear factor-κB (NF-κB) pathway, such as inducing heat shock protein (HSP) and reducing monocyte chemoattractant protein-1 (MCP-1). The action mechanism is via the early inhibition of proteasome by producing soluble factors[]. VSL#3 also up-regulates the peroxisome proliferator-activated receptor α (PPARα) signaling pathway to antagonize the NF-κB pathway[]. An appropriate dose of VSL#3 can induce the maturation of dendrite cells (DC)[,], and VSL#3 can inhibit interferon-inducible protein-10 (IP-10) in intestinal epithelial cells (IEC)[-] and the lipopolysaccharide (LPS)-induced expression of chemokines (CXCL9, CXCL10, CCL2, CCL7, and CCL8) by inhibiting STAT-1 phosphorylation[]. VSL#3 is also able to decrease interleukin (IL)-12 (p40) production induced by LPS[]. Moreover, VSL#3 can induce IL-10 produced by DC and decrease the influx of innate immune cells (CD11b+) and adaptive immune cells (CD4+/CD8+)[,]. The down-regulation of the signaling pathway of Toll-like receptors (TLR) by VSL#3 also has benefits for the intestinal immune barrier[]. IEC: Intestinal epithelial cells; ZO-1: Zonula occludens-1; TCPTP: T-cell protein tyrosine phosphatase; IFN-γ: Interferon-γ; TER: Transepithelial electrical resistance; MAPK: Mitogen-activated protein kinase; GALT: Gut-associated lymphoid tissue; IEL: Intraepithelial lymphocytes; LPL: Lamina propria lymphocytes; sIgA: secreted immunoglobulin A; NF-κB: Nuclear factor-κB; IL: Interleukin; MCP-1: Monocyte chemoattractant protein-1; HSP: Heat shock protein; PPARα: Peroxisome proliferator-activated receptor α; IP-10: Interferon-inducible protein-10; DC: Dendrite cells; LPS: Lipopolysaccharide; TLR: Toll-like receptors.

Candidate Homo sapiens genes, from OCR of the figure and alias matching: MICE, CD4, GALT, LPL, STAT1
